Organism: Homo sapiens

Ligands in cell-cell communication lists:
CLCF1 (Cardiotrophin-like cytokine factor 1): listed by Qiao 2014

Receptor: MED13
Protein name: Mediator of RNA polymerase II transcription subunit 13